# UPF0076 protein rutC (rutC, b1010, UniProt P0AFQ5); also called Pyrimidine utilization protein C

Organism: Escherichia coli K-12 MG1655
EC: 3.5.-.-
General function: Translation, ribosomal structure and biogenesis
Specific function: Makes part of the rut operon, which is required for the utilization of pyrimidines as sole nitrogen source

## Reactions
Peroxyaminoacrylate + an unknown reduced electron acceptor + 3-Aminoacrylate => 2-Aminoacrylic acid + an unknown oxidized electron acceptor
Peroxyaminoacrylate + a reduced electron acceptor => 3-Aminoacrylate + Water + Hydrogen ion + an oxidized electron acceptor

## Metabolites
2-Aminoacrylic acid; 3-Aminoacrylate; Hydrogen ion; NAD; NADH; Peroxyaminoacrylate; Water

## References
PMID 9278503, PMID 16738553, PMID 16540542, PMID 8905232